SynGO synapse annotation of P2ry1
Organism: Rattus norvegicus
Type: Gene Ontology causal activity model
Rationale: The paper defines pharmacological finger print to implicate P2Y receptors in modulation of transmitter release. Selected figures independently show subcellular fractionation/western blotting and immunocytochemical staining of isolated synaptosomes. Using commercial antibodies characterized for selective signal upon recombinant expression of cDNA the authors evidence both pre (Figure 5C) and post (6B) synaptic localization.. Experimental description: Materials and methods: Male Wistar (6-8 weeks of age 140-160g; Harlan Iberica, Barcelona, Spain) were used throughout this study.......
Gene products: P2ry1

Annotated activities:
1. activity of P2ry1 [cell fractionation, immunodetection assay, qualitative western immunoblotting: PMID 16000618]
   occurs in: presynaptic active zone membrane (part of hippocampal formation) [PMID 16000618]